Id1 (MGI:MGI:96396)
Organism: Mus musculus
Type: Gene Ontology causal activity model

Annotated activities:
- Id1 acts causally upstream of or within regulation of angiogenesis [PMID 12498716]
- Id1 acts causally upstream of or within negative regulation of osteoblast differentiation [PMID 15161906]
- Id1 acts causally upstream of or within negative regulation of transcription by RNA polymerase II [PMID 19217292]
- Id1 acts causally upstream of or within negative regulation of DNA binding [PMID 1922066]
- Id1 acts causally upstream of or within lung vasculature development [PMID 17717145]
- Id1 acts causally upstream of or within regulation of MAPK cascade [PMID 17717145]
- Id1 acts causally upstream of or within protein destabilization [PMID 15322112]
- Id1 acts causally upstream of or within BMP signaling pathway [PMID 15820682]
- Id1 acts causally upstream of or within lung morphogenesis [PMID 17717145]
- Id1 acts causally upstream of or within negative regulation of gene expression [PMID 20231428]
- Id1 acts causally upstream of or within negative regulation of apoptotic process [PMID 17717145]
- Id1 acts causally upstream of or within endothelial cell morphogenesis [PMID 17717145]
- Id1 acts causally upstream of or within response to antibiotic [PMID 17717145]
- Id1 acts causally upstream of or within collagen metabolic process [PMID 17717145]
- Id1 acts causally upstream of or within heart development (results in development of heart) [PMID 15472070]
- Id1 has protein binding; input Larp6 [PMID 19096764]
- Id1 has protein binding; input Tcf4 [PMID 11591653]
- Id1 has protein binding; input Lmo2 [PMID 20231428]
- Id1 has protein binding; input Tcf3 [PMID 11591653]
- Id1 has protein binding; input Tcf12 [PMID 1922066]
- Id1 has protein binding; input Hey1 [PMID 20231428]
Other statements:
- Id1 (located in cytoplasm (part of sciatic nerve; part of immature Schwann cell)) [PMID 9418957]
- Id1 (located in cytoplasm (part of sciatic nerve; part of myelinating Schwann cell)) [PMID 9418957]
- Id1 (located in cytoplasm) [PMID 15322112]
- Id1 (located in nucleus (part of lung; part of endothelial cell)) [PMID 17717145]
- Id1 (located in nucleus) [PMID 19796622]